Pathway figure: Schematic illustration of the major influenza A proteins and corresponding targets, by which the virus modulates the TGF‐B signaling pathway
Paper: Viruses as key modulators of the TGF‐β pathway; a double‐edged sword involved in cancer. Habibollah Mirzaei, et al. Rev Med Virol. 2018 Mar;28(2):e1967. PMC7169117, F9
Possible Homo sapiens genes, matched automatically to the figure's text: TGFB1, TGFB2, TGFB3, TLR3, RHOA

Caption: A schematic illustration of the major influenza A proteins and corresponding targets, by which the virus modulates the TGF‐β signaling pathway
